MNXR97345: Oleate desaturase (18:2(9Z,12Z)/18:4(5Z,9Z,12Z,15Z))

Reaction: 2 NADH + Diacylglyceryl-N,N,N-trimethylhomoserine (18:2(9Z,12Z)/18:3(5Z,9Z,12Z)) + O2 = Diacylglyceryl-N,N,N-trimethylhomoserine (18:2(9Z,12Z)/18:4(5Z,9Z,12Z,15Z)) + 2 NAD(+) + 2 H2O
Not balanced or not checked.
Compounds:
- NADH (MNXM10; chebi:57945), C21H27N7O14P2, charge -2, SMILES NC(=O)C1=CN([C@@H]2O[C@H](COP(=O)([O-])OP(=O)([O-])OC[C@H]3O[C@@H](N4C=NC5=C4N=CN=C5N)[C@H](O)[C@@H]3O)[C@@H](O)[C@H]2O)C=CC1
- Diacylglyceryl-N,N,N-trimethylhomoserine (18:2(9Z,12Z)/18:3(5Z,9Z,12Z)) (MNXM146270; biggM:dgts1829Z12Z1835Z9Z12Z)
- O2 (MNXM735438; chebi:15379), O2, charge 0, SMILES O=O
- Diacylglyceryl-N,N,N-trimethylhomoserine (18:2(9Z,12Z)/18:4(5Z,9Z,12Z,15Z)) (MNXM146382; biggM:dgts1829Z12Z1845Z9Z12Z15Z)
- NAD(+) (MNXM8; chebi:57540), C21H26N7O14P2, charge -1, SMILES NC(=O)C1=CC=C[N+]([C@@H]2O[C@H](COP(=O)([O-])OP(=O)([O-])OC[C@H]3O[C@@H](N4C=NC5=C4N=CN=C5N)[C@H](O)[C@@H]3O)[C@@H](O)[C@H]2O)=C1
- H2O (WATER; mnx:WATER), H2O, charge 0, SMILES [H]O[H]

The same reaction in each source database:
- BiGG DGTSDS1829Z12Z1845Z9Z12Z15Z2 (Oleate desaturase (18:2(9Z,12Z)/18:4(5Z,9Z,12Z,15Z))): 2 H2O H2O + 2 Nicotinamide adenine dinucleotide + Diacylglyceryl-N,N,N-trimethylhomoserine (18:2(9Z,12Z)/18:4(5Z,9Z,12Z,15Z)) = 2 Nicotinamide adenine dinucleotide - reduced + O2 O2 + Diacylglyceryl-N,N,N-trimethylhomoserine (18:2(9Z,12Z)/18:3(5Z,9Z,12Z))
- ModelSEED rxn34948 (oleate desaturase (18:2(9Z,12Z)/18:4(5Z,9Z,12Z,15Z)); R_DGTSDS1829Z12Z1845Z9Z12Z15Z2): 2 NADH + O2 + 2 H+ + diacylglyceryl-N,N,N-trimethylhomoserine (18:2(9Z,12Z)/18:3(5Z,9Z,12Z)) = 2 H2O + 2 NAD + diacylglyceryl-N,N,N-trimethylhomoserine (18:2(9Z,12Z)/18:4(5Z,9Z,12Z,15Z))
